Relations of Homo sapiens SSUH2 in Comparative Toxicogenomics Database, through Pathway Commons
Pathway Commons computed the links between genes from records about chemicals. Many just mean that two genes share a chemical or a treatment in the cited papers.

SSUH2 has its expression controlled by NOG [PMID 27188386]; TGFB1 [PMID 30165855].
SSUH2 is affected by 17beta-estradiol [PMID 30165855]; 2,3,7,8-tetrachlorodibenzodioxine [PMID 20106945, 21632981]; N(alpha)-methyl-L-tryptophan [PMID 31054353]; aflatoxin B1 [PMID 22100608]; benzo[a]pyrene [PMID 26238291, 27901495]; bis(2-ethylhexyl) phthalate [PMID 31163220]; bisphenol A [PMID 31601247]; butanal [PMID 26079696]; cadmium atom [PMID 35301059]; copper(II) sulfate [PMID 19549813]; cyclosporin A [PMID 27989131]; cytarabine [PMID 21198554]; dorsomorphin [PMID 27188386]; fragrance [PMID 24768652]; fulvestrant [PMID 31601247]; quercetin [PMID 21632981]; quinolin-8-ol [PMID 21632981]; trichostatin A [PMID 26272509, 27188386]; valproic acid [PMID 29154799]; vorinostat [PMID 27188386].